Candidate Homo sapiens genes, from OCR of the figure and alias matching: NFKB1, CREB3L4, JUN, CREB3L2, MAPK14, HBEGF, SRC, PRKCD, ITPR2, MAPK9, SHC3, GNAS, ADCY6, MMP2, CREB3, GNAQ

Caption: The networks of DEGs involved in estrogen (a) and prostaglandin (b) signaling pathways. The sources of co-expression, physical interactions, co-localization, pathway, shared protein domains, and genetic interactions were selected to weight the network. One edge indicates one source, and one node means one gene
Paper: Differential transcriptome dynamics during the onset of conceptus elongation and between female and male porcine embryos. Shuqin Zeng, et al. BMC Genomics. 2019;20:679. PMC6714402, F5
Pathway figure: DEGs involved in estrogen and prostaglandin signaling pathways
